Amino Acid Sensing and Assimilation by the Fungal Pathogen Candida albicans in the Human Host
Amino Acid Sensing and Assimilation by the Fungal Pathogen Candida albicans in the Human Host. Fitz Gerald S. Silao, et al. Pathogens. 2022 Jan;11(1):5. PMC8781990, F4

The SPS sensing system of C. albicans. Ssy1 is the primary amino acid sensor that functions with the scaffold protein Ptr3 and the protease Ssy5 as a multimeric receptor complex. Stp1 and Stp2 are the effector transcription factors of this pathway. ((Left panel), OFF state) In the absence of extracellular amino acids, Stp1 and Stp2 are produced as latent cytoplasmic precursors that are retained in the cytosol due to N-terminal regulatory domains that possess both a cytoplasmic retention motif and a nuclear degron, the latter recognized by the E3-ubiquitin ligase, Asi3. ((Right panel), ON state) In the presence of amino acids, Ssy1 is stabilized in a signaling conformation, which initiates downstream events, resulting in the activation of the Ssy5 protease. Activated Ssy5 endoproteolytically cleaves the N-terminal regulatory domains of Stp1 and Stp2. The shorter, cleaved forms efficiently translocate into the nucleus, where they bind upstream activating sequences (UASaa) and induce the expression of SPS-regulated genes (SRG). Importantly, Stp1 and Stp2 induce divergent subsets of genes, and STP1 expression is under NCR control; STP1 is repressed in cells grown in the presence of millimolar concentrations of amino acids, whereas Stp2 is constitutively expressed. Activated Stp2 induces the expression of amino acid permease (AAP) genes. AAPs are translated and initially inserted in the ER membrane, where they require the assistance of the ER-membrane-localized chaperone Csh3, the ortholog of yeast Shr3, to attain native structures. In the absence of Csh3, AAPs aggregate and are retained in the ER. Activated Stp1 derepresses the expression of SAP2, a secreted protease, and multiple oligopeptide transporter genes that facilitate peptide uptake. Stp1 triggers responses required for host protein utilization, whereas Stp2 induces amino acid utilization.

Automatic matches of the figure's words to Homo sapiens gene names (unchecked): SAMD9L, ADA, AN, CS
